Pathway: trehalose degradation
Organism: Salmonella enteritidis PT4 (strain P125109)

Class: Glycan degradation

Sub-pathway: D-glucose from alpha,alpha-trehalose
Step 1 of 1: Cytoplasmic trehalase, gene treF (SEN3426), UniProt B5R404, EC 3.2.1.28
  alpha,alpha-trehalose + H2O = alpha-D-glucose + beta-D-glucose [RHEA:32675]
  Location: Cytoplasm
  Evidence for the pathway: by sequence model
